MNXR142794: Dolichyl-diphosphate phosphohydrolase, human (uterus)

Reaction: Dolichol phosphate, human uterine homolog + 10 phosphate = Dolichol diphosphate, human uterine homolog + 10 H2O
Not balanced or not checked.
Compounds:
- Dolichol phosphate, human uterine homolog (MNXM1107956; biggM:dolp_U), C25H43O4P, charge -2, SMILES CC(C)=CCC/C(C)=C/CC/C(C)=C/CC/C(C)=C\CCC(C)CCOP(=O)([O-])[O-]
- phosphate (MNXM9; chebi:43474), HO4P, charge -2, SMILES [H]OP(=O)([O-])[O-]
- Dolichol diphosphate, human uterine homolog (MNXM726931; biggM:doldp_U), C25H43O7P2, charge -3, SMILES CC(C)=CCC/C(C)=C/CC/C(C)=C/CC/C(C)=C\CCC(C)CCOP(=O)([O-])OP(=O)([O-])[O-]
- H2O (WATER; mnx:WATER), H2O, charge 0, SMILES [H]O[H]

The same reaction in each source database:
- BiGG DOLDPP_Uer (Dolichyl-diphosphate phosphohydrolase, human (uterus)): H+ + Phosphate + 0.1 Dolichol phosphate, human uterine homolog = H2O H2O + 0.1 Dolichol diphosphate, human uterine homolog
